Pathway figure: Mechanism of abscisic acid regulation of wild Fragaria species in response to cold stress
Paper: The mechanism of abscisic acid regulation of wild Fragaria species in response to cold stress. Jincheng Shen, et al. BMC Genomics. 2022;23:670. PMC9513977, F5
Possible Homo sapiens genes, matched automatically to the figure's text: AGXT2, CHDH, PIPOX, DMGDH, BHMT

Caption: Metabolic pathway diagram of wild strawberry glycine, serine, and threonine. Fv, F. vesca; Fd, F. daltoniana; EG, experimental group; CK, control group; CHDH, choline dehydrogenase; PIPOX, sarcosine oxidase / l-pipecolate oxidase
